Reaction: Na(+) [side 1] + L-serine [side 2] + L-cysteine [side 1] = Na(+) [side 2] + L-serine [side 1] + L-cysteine [side 2]
Mass and charge balanced. Transport between compartments.

The same reaction in each source database:
- BiGG: L-Cysteine [cytosol] + Sodium [cytosol] + L-Serine [extracellular] = L-Serine [cytosol] + L-Cysteine [extracellular] + Sodium [extracellular]
- VMH: Sodium [extracellular] + L-cysteine [extracellular] + L-serine [cytosol] => Sodium [cytosol] + L-cysteine [cytosol] + L-serine [extracellular]

Names: L-serine/L-cysteine Na-dependent exchange (Cys-L in)

Source identifiers: BiGG CYSSERNaEx, VMH CYSSERNaEx
MetaNetX MNXR97009
